A compound

Properties:
- Formula: C42H74N8O22
- Exact mass: 1042.4918
- Mol weight: 1043.0774

This compound is beta-D-Galactosyl-beta-1,4-N-acetyl-D-glucosaminylglycopeptide.
KEGG compound C04819

Cross-references:
- PubChem: 7381
- ChEBI: 10393
- NIKKAJI: J2.754.675G
